Organism: Homo sapiens
Source: UniProt tissue, tissue

Members (3):
ENO1, ENO2, ENO3

Category: Gamma/gamma homodimer